# 1-alpha-D-galactosyl-myo-inositol:sucrose 6-alpha-D-galactosyltransferase
KEGG reaction R02411

## Equation
alpha-D-Galactosyl-(1->3)-1D-myo-inositol + Sucrose <=> myo-Inositol + Raffinose

## Compounds
* Sucrose (C00089, C12H22O11)
* myo-Inositol (C00137, C6H12O6)
* Raffinose (C00492, C18H32O16)
* alpha-D-Galactosyl-(1->3)-1D-myo-inositol (C01235, C12H22O11)

## Substrate-product pairs
* myo-Inositol / alpha-D-Galactosyl-(1->3)-1D-myo-inositol (RC00049)
* Sucrose / Raffinose (RC00059)

## Pathways
* Galactose metabolism (map00052)
* Metabolic pathways (map01100)

## Enzymes
* galactinol---sucrose galactosyltransferase (EC 2.4.1.82)

## Orthologs
* raffinose synthase (K06617): Arabidopsis SIP1, SIP2, DIN10

## Comment
* Same as: R06071

## Cross-references
* RHEA: 20164
